# ROCK1 (Rho associated coiled-coil containing protein kinase 1)

Organism: Homo sapiens
Source: PhosphoSitePlus kinase-substrate dataset
Notation: residue and position, then seven residues on each side, with modifiable residues in lower case

Substrates (36):
- ADD1 (adducin 1): T445 QkQQREKtRWLNSGR (in vivo and in vitro); T480 TKEDGHRtstsAVPN (in vivo and in vitro)
- AQP2 (aquaporin 2): T269 PQsLPRGtkA_____ (in vivo and in vitro)
- ARHGAP19 (Rho GTPase activating protein 19): S422 QkRARsRsFsGLIkR (in vivo)
- ARHGAP24 (Rho GTPase activating protein 24): S391 RsSMNNGsPtALSGs (in vivo); T452 GLEKTQTtPNGSLQA (in vivo); S437 SGIVTNGsFSSSNAE (in vivo); S415 HKLDVsRsPPLMVkk (in vivo); S413 sVHKLDVsRsPPLMV (in vivo); S402 LSGsKTNsPKNsVHK (in vivo)
- ARHGAP35 (Rho GTPase activating protein 35): T1173 GRFASYRtsFsVGsD in RhoGAP_pG1_pG2 (in vitro); S1236 PKPKPRPsITKATWE in RhoGAP_pG1_pG2 (in vitro); S1174 RFASYRtsFsVGsDD in RhoGAP_pG1_pG2 (in vitro); S1150 LERGRKVsIVsKPVL in RhoGAP_pG1_pG2 (in vivo and in vitro); T1226 LRsLRRNtKKPKPKP in RhoGAP_pG1_pG2 (in vitro)
- DAPK3 (death associated protein kinase 3): T265 KDPKRRMtIAQSLEH in Pkinase (in vivo and in vitro); T299 PERRRLKtTRLkEyt (in vitro)
- DES (desmin): T17 RVssYRRtFGGAPGF in Filament_head (in vivo and in vitro); S60 VyQVsRtsGGAGGLG in Filament_head (in vivo); T76 LRAsRLGttRtPssy in Filament_head (in vitro); T77 RAsRLGttRtPssyG in Filament_head (in vitro); S12 ysSSQRVssYRRtFG in Filament_head (in vivo)
- DPYSL2 (dihydropyrimidinase like 2): T555 DNIPRRttQRIVAPP (in vivo and in vitro)
- EZR (ezrin): T567 QGRDkyKtLRQIRQG in ERM_C (in vivo and in vitro)
- FHOD1 (formin homology 2 domain containing 1): S1137 RsRGNRKsLRRtLKs (in vivo and in vitro); T1141 NRKsLRRtLKsGLGD (in vivo and in vitro); S1131 AARERKRsRGNRKsL (in vivo and in vitro)
- GFAP (glial fibrillary acidic protein): S38 LGPGTRLsLARMPPP in Filament_head (in vivo and in vitro); S13 ItsAArrsyVSsGEM in Filament_head (in vivo and in vitro); T7 _MERRRItsAArrsy in Filament_head (in vivo and in vitro)
- H3C1 (H3 clustered histone 1): S10 tkQtArkstGGkAPr in Histone (in vivo and in vitro); S28 ATkAArksAPATGGV in Histone (in vivo)
- KCNK3 (potassium two pore domain channel subfamily K member 3): S336 IPRDLStsDTCVEQS (in vivo); S393 GLMKRRssV______ (in vivo)
- LIMK1 (LIM domain kinase 1): T508 PDRKKRYtVVGNPYW in PK_Tyr_Ser-Thr (in vivo and in vitro)
- LIMK2 (LIM domain kinase 2): T505 NDRKKRYtVVGNPYW in PK_Tyr_Ser-Thr (in vitro)
- MAPK8IP3 (mitogen-activated protein kinase 8 interacting protein 3): S365 RLDRtGssPTQGIVN (in vivo and in vitro); S314 RAREKRDsRNMEVQV (in vivo and in vitro); S364 TRLDRtGssPTQGIV (in vivo and in vitro)
- MARCKS (myristoylated alanine rich protein kinase C substrate): S159 kkKKKRFsFkKsFkL in MARCKS (in vitro)
- MSN (moesin): T558 LGRDKyKtLRQIRQG in ERM_C (in vivo and in vitro)
- MYL12B (myosin light chain 12B): S20 KRPQRAtsNVFAMFD (in vivo and in vitro); T19 KKRPQRAtsNVFAMF (in vivo and in vitro)
- MYL9 (myosin light chain 9): T19 KKRPQRAtsNVFAMF (in vivo); S20 KRPQRAtsNVFAMFD (in vivo and in vitro)
- NOS3 (nitric oxide synthase 3): T495 TGITRKKtFKEVANA (in vivo)
- NR3C1 (nuclear receptor subfamily 3 group C member 1): T519 SENPGNKtIVPAtLP (in vitro); S617 WRSYRQSsANLLCFA in Hormone_recep (in vitro)
- PAWR (pro-apoptotic WT1 regulator): T163 LREKRRstGVVNIPA (in vivo)
- PFN1 (profilin 1): S138 MAsHLRRsQy_____ in Profilin (in vivo and in vitro)
- PPP1R12A (protein phosphatase 1 regulatory subunit 12A): T853 PREKRRstGVsFWtQ (in vivo and in vitro); T696 ARQsRRstQGVtLtD (in vivo and in vitro); S852 RPREKRRstGVsFWt (in vivo)
- PPP1R12B (protein phosphatase 1 regulatory subunit 12B): T646 ARQtRRstQGVtLtD (in vivo and in vitro)
- PRMT5 (protein arginine methyltransferase 5): T80 LsGRDWNtLIVGkLS in PRMT5_TIM (in vitro)
- PTEN (phosphatase and tensin homolog): S229 VkIYSsNsGPtRRED in PTEN_C2 (in vivo and in vitro); T232 YSsNsGPtRREDKFM in PTEN_C2 (in vivo and in vitro)
- PTK2 (protein tyrosine kinase 2): S732 SsEGFYPsPQHMVQT (in vivo)
- RDX (radixin): T564 AGRDKyKtLRQIRQG in ERM_C (in vitro)
- RND3 (Rho family GTPase 3): S11 RRAsQkLsSksIMDP (in vivo and in vitro); S218 QRATKRIsHMPsRPE (in vivo and in vitro); S7 _MKERRAsQkLsSks (in vitro); S240 LRKDKAKsCTVM___ (in vivo and in vitro)
- SCRIB (scribble planar cell polarity protein): S1508 WRAARMksLEQDALR (in vivo and in vitro); S1378 EGPPKRVsLVGADDL (in vivo and in vitro)
- SLC9A1 (solute carrier family 9 member A1): T653 LRsYNRHtLVADPyE in NEXCaM_BD (in vitro)
- SOX9 (SRY-box transcription factor 9): S181 YQPRRRKsVKNGQAE (in vivo and in vitro)
- TPPP (tubulin polymerization promoting protein): S107 FSKIKGKsCRTITFE in p25-alpha (in vivo); S159 sGVtKAIssPtVSRL in p25-alpha (in vivo); S32 DRAAKRLsLEsEGAG (in vivo)
- VIM (vimentin): S72 ssAVrLrssVPGVRL in Filament_head (in vivo and in vitro)
